Organism: Homo sapiens

Regulation collected from pathway and interaction resources:
Binding partners, no direction known: ATXN1 [HPRD, IntAct, SPIKE; PMID 16713569, 32814053]

Intercellular roles and location: intracellular, transmembrane

Target: ST6GALNAC6
Identifier: Q969X2
Protein name: Alpha-N-acetylgalactosaminide alpha-2,6-sialyltransferase 6